MNXR180127: TR_met926_c_p

Reaction: L-canaline (MNXM6307) [side 1] = L-canaline (MNXM6307) [side 2]
Mass and charge balanced. Transport between compartments.

The same reaction in each source database:
- ModelSEED rxn32269 (TR_met926_c_p): Canaline [inside] = Canaline [outside]
- ModelSEED rxn32272 (TR_met926_c_m): Canaline [inside] = Canaline [outside]
